ASNS
Type: protein
Organism: Homo sapiens
Identifier: P08243
Protein name: Asparagine synthetase [glutamine-hydrolyzing]

Targets:
1. ASNS up-regulates the quantity of AMP (small molecule) by chemical modification. PMID 29084849
2. ASNS up-regulates the quantity of L-asparagine zwitterion (small molecule) by chemical modification. PMID 29084849
3. ASNS up-regulates the quantity of L-glutamate(1-) (small molecule) by chemical modification. PMID 29084849
4. ASNS down-regulates the quantity of L-aspartate(1-) (small molecule) by chemical modification. PMID 29084849
5. ASNS down-regulates the quantity of L-glutamine zwitterion (small molecule) by chemical modification. PMID 29084849